uncharacterized protein
KEGG ortholog K09948

Functional classification:
- KEGG Orthology (KO) > Not Included in Pathway or Brite > Poorly characterized > Function unknown

Genes in model organisms:
- Pseudomonas aeruginosa PAO1: PA3440

Cross-references:
- COG: COG3492
